# CGP62349
Type: synthetic organic

Targets:
- GABAB1 [Gabbr1] (antagonist; pIC50 8.8-9.0; rat; PMID 9069281)
- GABAB receptor [GABBR1|GABBR2|KCTD8|KCTD12|KCTD16] (antagonist; pKi 8.5-8.9; human; PMID 11082110, 12663046)